Signed pathway graph from Reactome. Organism: Homo sapiens.

JAM-B homodimer is a complex of JAM2
JAM-B bound to JAM-C is a complex of JAM3, JAM2
JAM-C homodimer is a complex of JAM3
JAM-A Homodimer is a complex of F11R
PROC is released or formed from protein C
CD47 bound to its ligand is a complex of CD47
CD48 bound to CD244 is a complex of CD244, CD48
CD58 bound to CD2 is a complex of CD2, CD58
GPVI:Fc Epsilon R1 gamma:FYN:LYN activates or gives rise to (+) GPVI:Fc Epsilon R1 gamma:FYN:LYN:Collagen I
LFA-1 bound to JAM-A is a complex of F11R, Integrin CD11a-CD18 (LFA-1)
MAC-1 bound to JAM-C is a complex of Integrin MAC-1, JAM3
MERTK bound to its ligand is a complex of MERTK ligands, MERTK
Alpha 5 Beta 1 Fibronectin receptor bound to Fibronectin is a complex of Fibronectin dimer, Alpha 5 Beta 1 Fibronectin receptor, Mn2+
OLR1 bound to oxidized LDL is a complex of LDL, OLR1
P-selectin bound to its ligand is a complex of SELPLG, Selectin
TREM-1 bound to its ligand is a complex of TREM1
CXADR bound to JAML is a complex of UniProt:Q86YT9-1 AMICA1 subunit 20 394 20-394, CXADR
Integrin alpha Xbeta 2 bound to JAM-C is a complex of Integrin alpha X beta 2, UniProt:Q86YT9-3 AMICA1 subunit 20 394 20-394
PECAM-1 bound to CD177 is a complex of PECAM1, UniProt:Q8N6Q3 CD177 subunit 22 408 22-408
CD84 Homodimer is a complex of UniProt:Q9UIB8-1 CD84 subunit 22 345 22-345
VLA-4 bound to JAM-B is a complex of VLA-4, JAM2
activated protein C is a complex of activated thrombin:thrombomodulin, Platelet Factor 4, protein C

Genes (20): CD177, CD2, CD244, CD47, CD48, CD58, CD84, CXADR, F11R, FYN, JAM2, JAM3, JAML, LYN, MERTK, OLR1, PECAM1, PROC, SELPLG, TREM1

Pathway: Cell surface interactions at the vascular wall